One subsystem of iKS1317 (BioModels BIOMD0000001087), a genome-scale metabolic model of an unnamed organism: 21 reactions and 27 genes.
The model assigns no subsystems; reactions are grouped by the KEGG pathway of their KEGG reaction, so a group may be only a fragment of its pathway.

reaction | equation | compartment | EC | gene rule | PMID
Glutamyl-tRNA synthetase | ATP + L-Glutamate + tRNA (Glu) -> AMP + L-Glutamyl-tRNA(Glu) + Diphosphate | cytoplasm | 6.1.1.17 | gltX | -
Alanyl-tRNA synthetase | L-Alanine + ATP + tRNA(Ala) -> L-Alanyl-tRNA(Ala) + AMP + Diphosphate | cytoplasm | 6.1.1.7 | alaS | -
Arginyl-tRNA synthetase | L-Arginine + ATP + tRNA(Arg) -> AMP + L-Arginyl-tRNA(Arg) + Diphosphate | cytoplasm | 6.1.1.19 | argS or SCBAC5H2.21 | -
Asparaginyl-tRNA synthetase | L-Asparagine + ATP + tRNA(Asn) -> AMP + L-Asparaginyl-tRNA(Asn) + Diphosphate | cytoplasm | 6.1.1.22 | - | -
Aspartyl-tRNA synthetase | L-Aspartate + ATP + tRNA(Asp) -> AMP + L-Aspartyl-tRNA(Asp) + Diphosphate | cytoplasm | 6.1.1.12 | aspS | -
Cysteinyl-tRNA synthetase | ATP + L-Cysteine + tRNA(Cys) -> AMP + L-Cysteinyl-tRNA(Cys) + Diphosphate | cytoplasm | 6.1.1.16 | cysS | -
Glutaminyl-tRNA synthetase | ATP + L-Glutamine + tRNA(Gln) -> AMP + L-Glutaminyl-tRNA(Gln) + Diphosphate | cytoplasm | 6.1.1.18 | - | -
Glycyl-tRNA synthetase | ATP + Glycine + tRNA(Gly) -> AMP + Glycyl-tRNA(Gly) + Diphosphate | cytoplasm | 6.1.1.14 | SCO2504 | -
Histidyl-tRNA synthetase | ATP + L-Histidine + tRNA(His) -> AMP + L-Histidyl-tRNA(His) + Diphosphate | cytoplasm | 6.1.1.21 | hisS | -
Isoleucyl-tRNA synthetase | ATP + L-Isoleucine + tRNA(Ile) -> AMP + L-Isoleucyl-tRNA(Ile) + Diphosphate | cytoplasm | 6.1.1.5 | ileS | -
Leucyl-tRNA synthetase | ATP + L-Leucine + tRNA(Leu) -> AMP + L-Leucyl-tRNA(Leu) + Diphosphate | cytoplasm | 6.1.1.4 | leuS | -
Lysyl-tRNA synthetase | ATP + L-Lysine + tRNA(Lys) -> AMP + L-Lysine-tRNA (Lys) + Diphosphate | cytoplasm | 6.1.1.6 | lysK or SCE9.04 or SC3C8.03c | -
Methionyl-tRNA synthetase | ATP + L-Methionine + tRNA(Met) -> AMP + L-Methionyl-tRNA (Met) + Diphosphate | cytoplasm | 6.1.1.10 | SCH63.39 or SC9B5.03 | -
Methionyl-tRNA formyltransferase | 10-Formyltetrahydrofolate + L-Methionyl-tRNA (Met) -> N-Formylmethionyl-tRNA + H+ + 5,6,7,8-Tetrahydrofolate | cytoplasm | 2.1.2.9 | SCO0499 or fmt | -
Phenylalanyl-tRNA synthetase | ATP + L-Phenylalanine + tRNA(Phe) -> AMP + L-Phenylalanyl-tRNA(Phe) + Diphosphate | cytoplasm | 6.1.1.20 | pheT and pheS | -
Prolyl-tRNA synthetase | ATP + L-Proline + tRNA(Pro) -> AMP + Diphosphate + L-Prolyl-tRNA(Pro) | cytoplasm | 6.1.1.15 | SCO5699 | -
Seryl-tRNA synthetase | ATP + L-Serine + tRNA(Ser) -> AMP + Diphosphate + L-Seryl-tRNA(Ser) | cytoplasm | 6.1.1.11 | SCO3961 | -
Threonyl-tRNA synthetase | ATP + L-Threonine + tRNA(Thr) -> AMP + Diphosphate + L-Threonyl-tRNA(Thr) | cytoplasm | 6.1.1.3 | thrS or SCH63.25 | -
Tryptophanyl-tRNA synthetase | ATP + tRNA(Trp) + L-Tryptophan -> AMP + Diphosphate + L-Tryptophanyl-tRNA(Trp) | cytoplasm | 6.1.1.2 | SCO3334 or SCO4839 | -
tyrosyl-tRNA synthetase | ATP + tRNA(Tyr) + L-Tyrosine -> AMP + Diphosphate + L-Tyrosyl-tRNA(Tyr) | cytoplasm | 6.1.1.1 | tyrS | -
Valyl-tRNA synthetase | ATP + tRNA(Val) + L-Valine -> AMP + Diphosphate + L-Valyl-tRNA(Val) | cytoplasm | 6.1.1.9 | valS | -

Genes: gltX, alaS, argS, SCBAC5H2.21, aspS, cysS, SCO0499, fmt, SCO2504, hisS, ileS, leuS, lysK, SCE9.04, SC3C8.03c, SCH63.39, SC9B5.03, pheT, pheS, SCO5699, SCO3961, thrS, SCH63.25, SCO3334, SCO4839, tyrS, valS

Subsystem: Aminoacyl-tRNA biosynthesis